Organism: Thermotogales
Source: RegPrecise 3
Regulator type: Transcription factor
Regulation mode: repressor
Genomes: Thermotoga sp. RQ2 (7 genes); Thermotoga maritima MSB8 (7 genes); Thermotoga neapolitana DSM 4359 (7 genes); Thermotoga petrophila RKU-1 (7 genes); Thermotoga naphthophila RKU-10 (7 genes)
Most common sites: ATAATTATGCTATCAAGAA, ATATTTATGCTATATATAT, ATATTTATGCTGTATAATT

Regulated gene orthologs, most conserved first:
- argG (Argininosuccinate synthase (EC 6.3.4.5)): 5 of 5 genomes (TRQ2_1045, TM1780, CTN_1184, Tpet_1067, Tnap_1035)
- argH (Argininosuccinate lyase (EC 4.3.2.1)): 5 of 5 genomes (TRQ2_1044, TM1781, CTN_1183, Tpet_1068, Tnap_1034)
- argC (N-acetyl-gamma-glutamyl-phosphate reductase (EC 1.2.1.38)): 5 of 5 genomes (TRQ2_1043, TM1782, CTN_1182, Tpet_1069, Tnap_1033)
- argJ (Glutamate N-acetyltransferase (EC 2.3.1.35) / N-acetylglutamate synthase (EC 2.3.1.1)): 5 of 5 genomes (TRQ2_1042, TM1783, CTN_1181, Tpet_1070, Tnap_1032)
- argB (Acetylglutamate kinase (EC 2.7.2.8)): 5 of 5 genomes (TRQ2_1041, TM1784, CTN_1180, Tpet_1071, Tnap_1031)
- argD (Acetylornithine aminotransferase (EC 2.6.1.11)): 5 of 5 genomes (TRQ2_1040, TM1785, CTN_1179, Tpet_1072, Tnap_1030)
- argR (Arginine biosynthesis transcription regulator ArgR, ArgR family): 5 of 5 genomes (TRQ2_0560, TM0371, CTN_0302, Tpet_0546, Tnap_0166)

Regulog: ArgR - Thermotogales
Biological process: Arginine biosynthesis
Effector: Arginine
Regulator family: ArgR
